Text mining of the figure suggests these Homo sapiens genes: C3, CD14, IL1B

Caption: The complement system and crosstalk with other innate immune effector systems in liver IRI, regeneration, and transplantation. The complement system is activated by endogenously derived DAMPs in IRI, regeneration, and transplantation. The activation products from the complement cascade activate cells by binding to cell receptors, which frequently crosstalk with receptors and mediators of a number of effector molecules and mechanisms downstream in the innate and adaptive immune system. The most important complement effector molecules are C3a, C5a, and C5b‐9. C4d is a split product of the classical and lectin pathway activation and is covalently bound to cell membranes. If immunohistopathological staining in liver biopsies from liver grafts shows binding of C4d, AMR is suspected. Complement activates other effector systems, which frequently crosstalk and activate complement, consistent with a widespread bilateral and multilateral crosstalk between the complement system and these other effector systems. In particular, abundant crosstalk occurs with the hemostatic system (“thromboinflammation”) including the other plasma cascades and the platelets. Complement activation promotes hemostasis by several routes; C5a activation of C5aR1 on monocytes and endothelial cells induces up‐regulation of tissue factor (not shown) and thereby promotes coagulation through the extrinsic pathway. C3a binding to C3aR on platelets primes the cell for activation and insertion of MAC through the platelet membrane, promoting release of prothrombotic platelet microvesicles. Furthermore, there is an extensive crosstalk between complement and granulocytes, releasing enzymes like matrix metalloproteinases, and reactive oxygen species. Finally, there are advanced crosslinks between complement and the TLRs, producing a range of proinflammatory and anti‐inflammatory cytokines, and with the inflammasome. This crosstalk may lead to a synergistic effect on the effector mechanisms involved and thereby produce a stronger inflammatory response. The main cellular players in these mechanisms, except for hepatocytes, are granulocytes, endothelial cells, platelets, dendritic cells, monocytes, and macrophages/Kupffer cells. Although there is much overlap with respect to the complement‐induced activation of the different cells, granulocytes typically produce and release proteases and ROS; endothelial cells express adhesion molecules; and macrophages/Kupffer cells, monocytes, and dendritic cells typically up‐regulate TLRs and their coreceptor CD14, produce and release cytokines, and assemble and activates the inflammasome. Platelets are increasingly recognized as important immune cells and can display or release all of the effector molecules shown, in particular dependent on the C5b‐9 insertion. Abbreviations: MMP, matrix metalloproteinase; ROS, reactive oxygen species. Printed with permission from Kari C. Toverud.
Paper: The Role of Complement in Liver Injury, Regeneration, and Transplantation. Ebbe Billmann Thorgersen, et al. Hepatology. 2019 Aug;70(2):725-736. PMC6771474, F2
Pathway figure: Complement system and crosstalk with other innate immune effector systems in liver IRI, regeneration, and transplantation
